Target: ZNF222
Organism: Homo sapiens
Identifier: Q9UK12
Protein name: Zinc finger protein 222

Regulation collected from pathway and interaction resources:
- Transcription factors without a cited paper, each regulates transcription of ZNF222: STAT1 [HOCOMOCO, KEGG, PAZAR, DoRothEA confidence A]

Intercellular roles and location: intracellular